Reaction: L-homocysteine + L-serine = cystathionine + H2O
Mass and charge balanced.
Compounds:
- L-homocysteine (MNXM123; chebi:58199), C4H9NO2S, charge 0, SMILES [NH3+][C@@H](CCS)C(=O)[O-]
- L-serine (MNXM737787; chebi:33384), C3H7NO3, charge 0, SMILES [NH3+][C@@H](CO)C(=O)[O-]
- cystathionine (MNXM729662; chebi:17755), C7H14N2O4S, charge 0, SMILES NC(CCSCC(N)C(=O)O)C(=O)O
- H2O (WATER; mnx:WATER), H2O, charge 0, SMILES [H]O[H]

The same reaction in each source database:
- KEGG: L-Serine + L-Homocysteine <=> Cystathionine + H2O
- SABIO-RK: L-Serine + L-Homocysteine = H2O + Cystathionine

Names: L-serine hydro-lyase (adding homocysteine); cystathionine beta-synthase
EC numbers: 4.2.1.22 (cystathionine beta-synthase)
Source identifiers: KEGG R01289, SABIO-RK 1504
MetaNetX MNXR147208
